Niflumic Acid
Canis lupus familiaris, Comparative Toxicogenomics Database, MeSH D009544

Effects on cell and tissue processes:
- [Niflumic Acid results in decreased regulation of vascular associated smooth muscle cell membrane depolarization] which results in decreased positive regulation of membrane depolarization, in Mesenteric Veins, Muscle, Smooth, Vascular (PMID 15958164)
- Niflumic Acid results in decreased regulation of vascular associated smooth muscle cell membrane depolarization, in Mesenteric Veins, Muscle, Smooth, Vascular (PMID 15958164)
